Regulator: MSN4
Species: Saccharomyces cerevisiae S288C
Database: Saccharomyces Genome Database
Regulator gene: YKL062W, stress-responsive transcriptional activator MSN4

Activated targets (7):
- TPS1 (YBR126C), alpha,alpha-trehalose-phosphate synthase (UDP-forming) TPS1: Northern assay, cellular response to heat
- RTN2 (YDL204W), Rtn2p: Northern assay, cellular response to salt stress; chromatin immunoprecipitation-qPCR, cellular response to salt stress
- SPS100 (YHR139C), Sps100p: Northern assay, cellular response to salt stress; chromatin immunoprecipitation-qPCR, cellular response to salt stress
- YHR140W, uncharacterized protein: Northern assay, cellular response to salt stress
- ALD3 (YMR169C), aldehyde dehydrogenase (NAD(+)) ALD3: Northern assay, cellular response to heat
- PNS1 (YOR161C), Pns1p: Northern assay, cellular response to heat
- GRE1 (YPL223C), Gre1p: Northern assay, cellular response to salt stress; chromatin immunoprecipitation-qPCR, cellular response to salt stress

Targets with both effects (1):
- CTT1 (YGR088W), catalase T: Northern assay, cellular response to heat; Northern assay, cellular response to hydrogen peroxide; cellular response to hydrogen peroxide; Northern assay

Targets with no stated sign (5):
- PDR15 (YDR406W), ATP-binding cassette multidrug transporter PDR15: chromatin immunoprecipitation-qPCR, cellular response to salt stress
- PHM8 (YER037W), bifunctional nucleotidase/lysophosphatidic acid phosphatase: chromatin immunoprecipitation-qPCR, cellular response to salt stress
- YHR022C, uncharacterized protein: chromatin immunoprecipitation-qPCR, cellular response to salt stress
- SIP18 (YMR175W), Sip18p: chromatin immunoprecipitation-qPCR, cellular response to salt stress
- AQY1 (YPR192W), Aqy1p: chromatin immunoprecipitation-qPCR, cellular response to salt stress
